Reaction: oxidized [electron-transfer flavoprotein] + (R)-2-benzylsuccinyl-CoA = reduced [electron-transfer flavoprotein] + (E)-2-benzylidenesuccinyl-CoA
Not balanced or not checked.
Compounds:
- oxidized [electron-transfer flavoprotein] (MNXM1090203; rheaG:10685)
- (R)-2-benzylsuccinyl-CoA (MNXM733503; chebi:57253), C32H41N7O19P3S, charge -5, SMILES CC(C)(COP(=O)([O-])OP(=O)([O-])OC[C@H]1O[C@@H](N2C=NC3=C2N=CN=C3N)[C@H](O)[C@@H]1OP(=O)([O-])[O-])[C@@H](O)C(=O)NCCC(=O)NCCSC(=O)[C@@H](CC(=O)[O-])CC1=CC=CC=C1
- reduced [electron-transfer flavoprotein] (MNXM1090204; rheaG:10686)
- (E)-2-benzylidenesuccinyl-CoA (MNXM1371827; chebi:58519), C32H39N7O19P3S, charge -5, SMILES CC(C)(COP(=O)([O-])OP(=O)([O-])OC[C@H]1O[C@@H](N2C=NC3=C2N=CN=C3N)[C@H](O)[C@@H]1OP(=O)([O-])[O-])[C@@H](O)C(=O)NCCC(=O)NCCSC(=O)/C(=C/C1=CC=CC=C1)CC(=O)[O-]

The same reaction in each source database:
- Rhea: (R)-2-benzylsuccinyl-CoA + oxidized [electron-transfer flavoprotein] + H(+) = (E)-2-benzylidenesuccinyl-CoA + reduced [electron-transfer flavoprotein]

Names: (R)-benzylsuccinyl-CoA dehydrogenase
EC numbers: 1.3.8.3 ((R)-benzylsuccinyl-CoA dehydrogenase)
Source identifiers: Rhea 20876
MetaNetX MNXR166112
